2,5-dichlorocyclohexa-2,5-dien-1,4-diol + NAD(+) = 2,5-dichlorohydroquinone + NADH + H(+)
Rhea reaction RHEA:15741

Left side:
- 2,5-dichlorocyclohexa-2,5-dien-1,4-diol [2,5-dichloro-2,5-cyclohexadiene-1,4-diol]: CHEBI:28975; formula C6H6Cl2O2, charge 0; SMILES OC1C=C(Cl)C(O)C=C1Cl
- NAD(+) [NAD(1−)]: CHEBI:57540; formula C21H26N7O14P2, charge -1; SMILES NC(=O)c1ccc[n+]([C@@H]2O[C@H](COP(=O)([O-])OP(=O)([O-])OC[C@H]3O[C@@H](n4cnc5c(N)ncnc54)[C@H](O)[C@@H]3O)[C@@H](O)[C@H]2O)c1
Right side:
- 2,5-dichlorohydroquinone: CHEBI:27545; formula C6H4Cl2O2, charge 0; SMILES Oc1cc(Cl)c(O)cc1Cl
- NADH [NADH(2−)]: CHEBI:57945; formula C21H27N7O14P2, charge -2; SMILES NC(=O)C1=CN([C@@H]2O[C@H](COP(=O)([O-])OP(=O)([O-])OC[C@H]3O[C@@H](n4cnc5c(N)ncnc54)[C@H](O)[C@@H]3O)[C@@H](O)[C@H]2O)C=CC1
- H(+) [hydron]: CHEBI:15378; formula H, charge 1; SMILES [H+]
Reaction SMILES (left to right): OC1C=C(Cl)C(O)C=C1Cl.NC(=O)C1=CC=C[N+]([C@@H]2O[C@H](COP(=O)([O-])OP(=O)([O-])OC[C@H]3O[C@@H](N4C=NC5=C4N=CN=C5N)[C@H](O)[C@@H]3O)[C@@H](O)[C@H]2O)=C1>>OC1=CC(Cl)=C(O)C=C1Cl.NC(=O)C1=CN([C@@H]2O[C@H](COP(=O)([O-])OP(=O)([O-])OC[C@H]3O[C@@H](N4C=NC5=C4N=CN=C5N)[C@H](O)[C@@H]3O)[C@@H](O)[C@H]2O)C=CC1.[H+]
Status: approved, chemically balanced.
Gene Ontology function: GO:0018502 2,5-dichloro-2,5-cyclohexadiene-1,4-diol dehydrogenase activity
Cross-references: MetaCyc LINC-RXN

Enzymes curated in Swiss-Prot (4 proteins, 2 organisms):
- Sphingobium indicum (strain DSM 16413 / CCM 7287 / MTCC 6362 / UT26 / NBRC 101211 / UT26S) (Sphingobium japonicum): linC, 2,5-dichloro-2,5-cyclohexadiene-1,4-diol dehydrogenase (D4YYG1; experimental; PMID:7515041); linX, 2,5-dichloro-2,5-cyclohexadiene-1,4-diol dehydrogenase LinX (D4Z260; experimental; PMID:7515041)
- Sphingobium indicum (strain DSM 16412 / CCM 7286 / MTCC 6364 / B90A): linX, 2,5-dichloro-2,5-cyclohexadiene-1,4-diol dehydrogenase LinX (A0A1L5BU05; by similarity); linB, 2,5-dichloro-2,5-cyclohexadiene-1,4-diol dehydrogenase (A0A1L5BUG8; by similarity)

Literature: PMID:7515041
